# SRC_kinase_family
Type: protein family
Organism: Homo sapiens
Identifier: SIGNOR-PF32
Members: LCK, FYN, YES1, LYN, HCK, FGR, SRC, FRK, BLK

Curated causal relations that act on it:
1. FCER1 (complex: MS4A2, FCER1G/FCER1G, FCER1A) up-regulates SRC_kinase_family (protein family) (indirect).
  Evidence (PMID 16470226; Homo sapiens, mast cell): It is clear that these initial signalling events involve coalescence of the aggregated receptors with specialized microdomains of the plasma membrane known as lipid rafts9, activation of SRC-family kinases and, subsequently, tyrosine phosphorylation of the receptor subunits
2. KIT (Mast/stem cell growth factor receptor Kit) up-regulates SRC_kinase_family (protein family) by phosphorylation.
  Evidence (PMID 15526160; Homo sapiens): Binding of SCF to c-Kit leads to a rapid increase in SFK kinase activity